DTTP biosynthesis in Bartonella bacilliformis (strain ATCC 35685 / KC583 / Herrer 020/F12,63)

Class: Pyrimidine metabolism

Member: Thymidylate synthase, gene thyA (BARBAKC583_0926), UniProt A1UTA5, EC 2.1.1.45
  dUMP + (6R)-5,10-methylene-5,6,7,8-tetrahydrofolate = 7,8-dihydrofolate + dTMP [RHEA:12104]
  Location: Cytoplasm
  Function: Catalyzes the reductive methylation of 2'-deoxyuridine-5'-monophosphate (dUMP) to 2'-deoxythymidine-5'-monophosphate (dTMP) while utilizing 5,10-methylenetetrahydrofolate (mTHF) as the methyl donor and reductant in the reaction, yielding dihydrofolate (DHF) as a by-product. This enzymatic reaction provides an intracellular de novo source of dTMP, an essential precursor for DNA biosynthesis.
  Evidence for the pathway: by sequence model
